MNXR178175: NARX-RXN.c

Reaction: ATP (MNXM3) + NARX-MONOMER (MNXM588043) = ADP (MNXM40333) + PHOSPHO-NARX (MNXM680538)
Not balanced or not checked.
Compounds:
- ATP (MNXM3; chebi:30616), C10H12N5O13P3, charge -4, SMILES NC1=NC=NC2=C1N=CN2[C@@H]1O[C@H](COP(=O)([O-])OP(=O)([O-])OP(=O)([O-])[O-])[C@@H](O)[C@H]1O
- NARX-MONOMER (MNXM588043; seedM:cpd29420)
- ADP (MNXM40333; chebi:456216), C10H12N5O10P2, charge -3, SMILES NC1=NC=NC2=C1N=CN2[C@@H]1O[C@H](COP(=O)([O-])OP(=O)([O-])[O-])[C@@H](O)[C@H]1O
- PHOSPHO-NARX (MNXM680538; seedM:cpd29512)

The same reaction in each source database:
- ModelSEED rxn28031 (NARX-RXN.c): ATP + NARX-MONOMER = ADP + PHOSPHO-NARX
